Pathway: L-tryptophan biosynthesis
Organism: Yersinia pestis

Class: Amino-acid biosynthesis

Sub-pathway: L-tryptophan from chorismate
Step 1 of 5: Anthranilate synthase component 2, gene trpG (YPO2207), UniProt Q8ZEG6, EC 4.1.3.27
  chorismate + L-glutamine = anthranilate + pyruvate + L-glutamate + H(+) [RHEA:21732]
Step 2 of 5: Anthranilate phosphoribosyltransferase, gene trpD (YPO2206), UniProt Q8ZEG7, EC 2.4.2.18
  N-(5-phospho-beta-D-ribosyl)anthranilate + diphosphate = 5-phospho-alpha-D-ribose 1-diphosphate + anthranilate [RHEA:11768]
  Cofactors: Mg(2+)
  Function: Catalyzes the transfer of the phosphoribosyl group of 5-phosphorylribose-1-pyrophosphate (PRPP) to anthranilate to yield N-(5'-phosphoribosyl)-anthranilate (PRA).
  Evidence for the pathway: by sequence model
Step 3 of 5: Tryptophan biosynthesis protein TrpCF, gene trpC (YPO2205), UniProt Q8ZEG8, EC 4.1.1.48, 5.3.1.24
  N-(5-phospho-beta-D-ribosyl)anthranilate = 1-(2-carboxyphenylamino)-1-deoxy-D-ribulose 5-phosphate [RHEA:21540]
  1-(2-carboxyphenylamino)-1-deoxy-D-ribulose 5-phosphate + H(+) = (1S,2R)-1-C-(indol-3-yl)glycerol 3-phosphate + CO2 + H2O [RHEA:23476]
Step 4 of 5: Tryptophan biosynthesis protein TrpCF, gene trpC (YPO2205), UniProt Q8ZEG8, EC 4.1.1.48, 5.3.1.24
  N-(5-phospho-beta-D-ribosyl)anthranilate = 1-(2-carboxyphenylamino)-1-deoxy-D-ribulose 5-phosphate [RHEA:21540]
  1-(2-carboxyphenylamino)-1-deoxy-D-ribulose 5-phosphate + H(+) = (1S,2R)-1-C-(indol-3-yl)glycerol 3-phosphate + CO2 + H2O [RHEA:23476]
Step 5 of 5: Tryptophan synthase alpha chain, gene trpA (YPO2203), UniProt Q8ZEH0, EC 4.2.1.20
  (1S,2R)-1-C-(indol-3-yl)glycerol 3-phosphate + L-serine = D-glyceraldehyde 3-phosphate + L-tryptophan + H2O [RHEA:10532]
  Function: The alpha subunit is responsible for the aldol cleavage of indoleglycerol phosphate to indole and glyceraldehyde 3-phosphate.
  Evidence for the pathway: by sequence model
Step 5 of 5: Tryptophan synthase beta chain, gene trpB (YPO2204), UniProt Q8ZEG9, EC 4.2.1.20
  (1S,2R)-1-C-(indol-3-yl)glycerol 3-phosphate + L-serine = D-glyceraldehyde 3-phosphate + L-tryptophan + H2O [RHEA:10532]
  Cofactors: pyridoxal 5'-phosphate
  Evidence for the pathway: by sequence model
